Organism: Homo sapiens

Regulation collected from pathway and interaction resources:
MITF (Microphthalmia-associated transcription factor) induces transcription of [this gene product] [ExTRI, GEREDB, TFactS; PMID 18284417, 1999537, 9376586]

Intercellular roles and location: extracellular, intracellular, receptor, secreted, secreted enzyme, secreted peptidase

Target: CMA1
Identifier: P23946
Protein name: Chymase